Pathway: CDP-diacylglycerol biosynthesis
Organism: Shewanella loihica (strain ATCC BAA-1088 / PV-4)

Class: Phospholipid metabolism

Sub-pathway: CDP-diacylglycerol from sn-glycerol 3-phosphate
Step 1 of 3: Glycerol-3-phosphate acyltransferase, gene plsB (Shew_3530), UniProt A3QIU8, EC 2.3.1.15
  sn-glycerol 3-phosphate + an acyl-CoA = a 1-acyl-sn-glycero-3-phosphate + CoA [RHEA:15325]
  Location: Cell inner membrane; Peripheral membrane protein; Cytoplasmic side
  Evidence for the pathway: by sequence model
